Pathway: L-leucine biosynthesis
Organism: Escherichia coli O9:H4 (strain HS)

Class: Amino-acid biosynthesis

Sub-pathway: L-leucine from 3-methyl-2-oxobutanoate
Step 1 of 4: 2-isopropylmalate synthase, gene leuA (EcHS_A0079), UniProt A7ZW25, EC 2.3.3.13
  3-methyl-2-oxobutanoate + acetyl-CoA + H2O = (2S)-2-isopropylmalate + CoA + H(+) [RHEA:21524]
  Cofactors: Mn(2+)
  Location: Cytoplasm
  Evidence for the pathway: by sequence model
Step 2 of 4: 3-isopropylmalate dehydratase large subunit, gene leuC (EcHS_A0077), UniProt A7ZW23, EC 4.2.1.33
  (2R,3S)-3-isopropylmalate = (2S)-2-isopropylmalate [RHEA:32287]
  Cofactors: [4Fe-4S] cluster
  Evidence for the pathway: by sequence model
Step 2 of 4: 3-isopropylmalate dehydratase small subunit, gene leuD (EcHS_A0076), UniProt A7ZW22, EC 4.2.1.33
  (2R,3S)-3-isopropylmalate = (2S)-2-isopropylmalate [RHEA:32287]
  Evidence for the pathway: by sequence model
